L-asparagine zwitterion (Homo sapiens): relations recorded in HumanCyc
The pairs below are inferred automatically from reactions and complexes. Any citations are for those, not for the pair itself.

L-asparagine zwitterion is produced from ammonia; ammonium.
L-asparagine zwitterion reacts with aldehydo-D-glucose.